alpha-Allokainic acid
KEGG compound C17904

## Properties
- Formula: C10H15NO4
- Exact mass: 213.1001
- Mol weight: 213.2304

## Cross-references
- CAS: 4071-39-0
- PubChem: 103061388
- ChEBI: 81374
